Left side:
- 3,3',5-triiodo-L-thyronine [3,3',5-triiodo-L-thyronine zwitterion] (outside): CHEBI:533015; formula C15H12I3NO4, charge 0; SMILES [NH3+][C@@H](Cc1cc(I)c(Oc2ccc(O)c(I)c2)c(I)c1)C(=O)[O-]
- L-leucine [L-leucine zwitterion] (inside): CHEBI:57427; formula C6H13NO2, charge 0; SMILES CC(C)C[C@H]([NH3+])C(=O)[O-]
Right side:
- 3,3',5-triiodo-L-thyronine [3,3',5-triiodo-L-thyronine zwitterion] (inside): CHEBI:533015; formula C15H12I3NO4, charge 0; SMILES [NH3+][C@@H](Cc1cc(I)c(Oc2ccc(O)c(I)c2)c(I)c1)C(=O)[O-]
- L-leucine [L-leucine zwitterion] (outside): CHEBI:57427; formula C6H13NO2, charge 0; SMILES CC(C)C[C@H]([NH3+])C(=O)[O-]
Reaction SMILES (left to right): [NH3+][C@@H](CC1=CC(I)=C(OC2=CC(I)=C(O)C=C2)C(I)=C1)C(=O)[O-].CC(C)C[C@H]([NH3+])C(=O)[O-]>>[NH3+][C@@H](CC1=CC(I)=C(OC2=CC(I)=C(O)C=C2)C(I)=C1)C(=O)[O-].CC(C)C[C@H]([NH3+])C(=O)[O-]
Status: approved, transport across a membrane, chemically balanced.

Enzymes curated in Swiss-Prot (4 proteins, 4 organisms):
- Homo sapiens (Human): SLC7A5, Large neutral amino acids transporter small subunit 1 (Q01650; experimental; PMID:12225859)
- Mus musculus (Mouse): Slc7a5, Large neutral amino acids transporter small subunit 1 (Q9Z127; by similarity)
- Oryctolagus cuniculus (Rabbit): SLC7A5, Large neutral amino acids transporter small subunit 1 (Q7YQK4; by similarity)
- Rattus norvegicus (Rat): Slc7a5, Large neutral amino acids transporter small subunit 1 (Q63016; by similarity)

Literature: PMID:11564694, PMID:34124158, PMID:12225859

These participants make up RHEA:86743: 3,3',5-triiodo-L-thyronine(out) + L-leucine(in) = 3,3',5-triiodo-L-thyronine(in) + L-leucine(out)
